Curated chemical-gene interactions, Comparative Toxicogenomics Database
Organism: Homo sapiens

Interactions in context:
- CES1 protein results in increased chemical synthesis of the compound (PMID 15687373)
- CES2 protein results in increased chemical synthesis of the compound (PMID 15687373)

Compound: 5'-deoxy-5-fluorocytidine (MeSH C418208)
